One subsystem of Curated model of A. baumannii AYE (BioModels MODEL2406250007), a genome-scale metabolic model of Acinetobacter baumannii AYE: 1 reaction.

1. Adenosine transport in via proton symport
   Adenosine [extracellular space] + H+ [extracellular space] → Adenosine [cytosol] + H+ [cytosol]

Subsystem: ADN transport